A mathematical model

Compartments: c

Species
- M_glu_c: initial 1
- M_g6p_c: initial 0.0486
- M_f6p_c: initial 0.0198
- M_fdp_c: initial 0.0146
- M_dhap_c: initial 0.16
- M_gap_c: initial 0.00728
- M_pg13_c: initial 0.000243
- M_pg3_c: initial 0.0773
- M_pg2_c: initial 0.0113
- M_pep_c: initial 0.017
- M_pyr_c: initial 0.060301
- M_lac_c: initial 1.36
- M_nad_c: initial 0.0589
- M_amp_c: initial 0.0867281
- M_adp_c: initial 0.29
- M_atp_c: initial 1.6
- M_h_c: initial 8.99757e-05
- M_h2o_c: initial 1
- M_nadh_c: initial 0.0301
- M_phos_c: initial 2.5

Reactions
1. R_vhk: M_glu_c + M_atp_c <=> M_g6p_c + M_adp_c + M_h_c
   rate = k_vhk_fwd * (M_atp_c * M_glu_c + (-1) * M_adp_c * M_g6p_c * M_h_c * Keq_vhk^(-1))
   with Keq_vhk = 850, k_vhk_fwd
2. R_vpgi: M_g6p_c <=> M_f6p_c
   rate = k_vpgi_fwd * (M_g6p_c + (-1) * M_f6p_c * Keq_vpgi^(-1))
   with Keq_vpgi = 0.41, k_vpgi_fwd
3. R_vpfk: M_f6p_c + M_atp_c <=> M_fdp_c + M_adp_c + M_h_c
   rate = k_vpfk_fwd * (M_atp_c * M_f6p_c + (-1) * M_adp_c * M_fdp_c * M_h_c * Keq_vpfk^(-1))
   with Keq_vpfk = 310, k_vpfk_fwd
4. R_vtpi: M_dhap_c <=> M_gap_c
   rate = k_vtpi_fwd * (M_dhap_c + (-1) * M_gap_c * Keq_vtpi^(-1))
   with Keq_vtpi = 0.0571429, k_vtpi_fwd
5. R_vald: M_fdp_c <=> M_dhap_c + M_gap_c
   rate = k_vald_fwd * (M_fdp_c + (-1) * M_dhap_c * M_gap_c * Keq_vald^(-1))
   with Keq_vald = 0.082, k_vald_fwd
6. R_vgapdh: M_gap_c + M_nad_c + M_phos_c <=> M_pg13_c + M_h_c + M_nadh_c
   rate = k_vgapdh_fwd * (M_gap_c * M_nad_c * M_phos_c + (-1) * M_h_c * M_nadh_c * M_pg13_c * Keq_vgapdh^(-1))
   with Keq_vgapdh = 0.0179, k_vgapdh_fwd
7. R_vpgk: M_pg13_c + M_adp_c <=> M_pg3_c + M_atp_c
   rate = k_vpgk_fwd * (M_adp_c * M_pg13_c + (-1) * M_atp_c * M_pg3_c * Keq_vpgk^(-1))
   with Keq_vpgk = 1800, k_vpgk_fwd
8. R_vpglm: M_pg3_c <=> M_pg2_c
   rate = k_vpglm_fwd * (M_pg3_c + (-1) * M_pg2_c * Keq_vpglm^(-1))
   with Keq_vpglm = 0.147059, k_vpglm_fwd
9. R_veno: M_pg2_c <=> M_pep_c + M_h2o_c
   rate = k_veno_fwd * (M_pg2_c + (-1) * M_h2o_c * M_pep_c * Keq_veno^(-1))
   with Keq_veno = 1.69492, k_veno_fwd
10. R_vpk: M_pep_c + M_adp_c + M_h_c <=> M_pyr_c + M_atp_c
   rate = k_vpk_fwd * (M_adp_c * M_h_c * M_pep_c + (-1) * M_atp_c * M_pyr_c * Keq_vpk^(-1))
   with Keq_vpk = 363000, k_vpk_fwd
11. R_vldh: M_pyr_c + M_h_c + M_nadh_c <=> M_lac_c + M_nad_c
   rate = k_vldh_fwd * (M_h_c * M_nadh_c * M_pyr_c + (-1) * M_lac_c * M_nad_c * Keq_vldh^(-1))
   with Keq_vldh = 26300, k_vldh_fwd
12. R_vamp: M_amp_c => (nothing)
   rate = k_vamp_fwd * (M_amp_c + (-1) * M_amp_Xt * Keq_vamp^(-1))
   with Keq_vamp = inf, k_vamp_fwd
13. R_vapk: 2 M_adp_c <=> M_amp_c + M_atp_c
   rate = k_vapk_fwd * (M_adp_c^2 + (-1) * M_amp_c * M_atp_c * Keq_vapk^(-1))
   with Keq_vapk = 1.65, k_vapk_fwd
14. R_vpyr: M_pyr_c => (nothing)
   rate = k_vpyr_fwd * (M_pyr_c + (-1) * M_pyr_Xt * Keq_vpyr^(-1))
   with Keq_vpyr = 1, k_vpyr_fwd
15. R_vlac: M_lac_c => (nothing)
   rate = k_vlac_fwd * (M_lac_c + (-1) * 1 * Keq_vlac^(-1))
   with Keq_vlac = 1, k_vlac_fwd
16. R_vatp: M_atp_c + M_h2o_c <=> M_adp_c + M_h_c + M_phos_c
   rate = k_vatp_fwd * (M_atp_c * M_h2o_c + (-1) * M_adp_c * M_h_c * M_phos_c * Keq_vatp^(-1))
   with Keq_vatp = inf, k_vatp_fwd
17. R_vnadh: M_nadh_c <=> M_nad_c + M_h_c
   rate = k_vnadh_fwd * (M_nadh_c + (-1) * M_h_c * M_nad_c * Keq_vnadh^(-1))
   with Keq_vnadh = inf, k_vnadh_fwd
18. R_vgluin: (nothing) => M_glu_c
   rate = k_vgluin_fwd * (1 + (-1) * M_glu_c * Keq_vgluin^(-1))
   with Keq_vgluin = inf, k_vgluin_fwd
19. R_vampin: (nothing) => M_amp_c
   rate = k_vampin_fwd * (M_amp_Xt + (-1) * M_amp_c * Keq_vampin^(-1))
   with Keq_vampin = inf, k_vampin_fwd
20. R_vh: M_h_c => (nothing)
   rate = k_vh_fwd * (M_h_c + (-1) * 1 * Keq_vh^(-1))
   with Keq_vh = 1, k_vh_fwd
21. R_vh2o: M_h2o_c => (nothing)
   rate = k_vh2o_fwd * (M_h2o_c + (-1) * 1 * Keq_vh2o^(-1))
   with Keq_vh2o = 1, k_vh2o_fwd

This is Glycolysis (SBML model, repository opencobra/MASS-Toolbox).



This is a Systems Biology Markup Language (SBML) file, generated by MathSBML 2.10.1 [11-Feb-2011] 01-Dec-2011 12:45:14 (GMT-07:60). SBML is a form of XML, and most XML files will not display properly in an internet browser. To view the contents of an XML file use the "Page Source" or equivalent button on you browser.